1-deoxy-D-xylulose 5-phosphate biosynthesis in Bartonella quintana (strain Toulouse) (Rochalimaea quintana)

Class: Metabolic intermediate biosynthesis

Sub-pathway: 1-deoxy-D-xylulose 5-phosphate from D-glyceraldehyde 3-phosphate and pyruvate
Step 1 of 1: 1-deoxy-D-xylulose-5-phosphate synthase, gene dxs (BQ03540), UniProt Q6G0D4, EC 2.2.1.7
  D-glyceraldehyde 3-phosphate + pyruvate + H(+) = 1-deoxy-D-xylulose 5-phosphate + CO2 [RHEA:12605]
  Cofactors: Mg(2+), thiamine diphosphate
  Function: Catalyzes the acyloin condensation reaction between C atoms 2 and 3 of pyruvate and glyceraldehyde 3-phosphate to yield 1-deoxy-D-xylulose-5-phosphate (DXP).
  Evidence for the pathway: by sequence model
